MNXR182706: R82-RXN

Reaction: 2-Hydroxy-3-keto-5-methylthiopentenyl-1-phosphate = CPD-84
Not balanced or not checked.
Compounds:
- 2-Hydroxy-3-keto-5-methylthiopentenyl-1-phosphate (MNXM1371686; seedM:cpd11296), C6H9O6PS, charge -2, SMILES CSCCC(=O)C(=O)COP(=O)([O-])[O-]
- CPD-84 (MNXM507062; seedM:cpd28787)

The same reaction in each source database:
- ModelSEED rxn39097 (R82-RXN; reac_611): CPD-84 = 2 H+ + 2-Hydroxy-3-keto-5-methylthiopentenyl-1-phosphate
